4-(4-(3-(pyridin-2-yl)-1H-pyrazol-4-yl)pyridin-2-yl)-N-(tetrahydro-2H-pyran-4-yl)benzamide
Mus musculus, Comparative Toxicogenomics Database, MeSH C509927

Interactions in context:
- 4-(4-(3-(pyridin-2-yl)-1H-pyrazol-4-yl)pyridin-2-yl)-N-(tetrahydro-2H-pyran-4-yl)benzamide inhibits the reaction [Acetaminophen results in increased expression of and results in increased secretion of IL1B protein] (PMID 31132129)
- 4-(4-(3-(pyridin-2-yl)-1H-pyrazol-4-yl)pyridin-2-yl)-N-(tetrahydro-2H-pyran-4-yl)benzamide inhibits the reaction [Acetaminophen results in increased phosphorylation of SMAD3 protein] (PMID 31132129)
- 4-(4-(3-(pyridin-2-yl)-1H-pyrazol-4-yl)pyridin-2-yl)-N-(tetrahydro-2H-pyran-4-yl)benzamide inhibits the reaction [Acetaminophen results in increased expression of and results in increased secretion of TNF protein] (PMID 31132129)

Effects on cell and tissue processes:
- 4-(4-(3-(pyridin-2-yl)-1H-pyrazol-4-yl)pyridin-2-yl)-N-(tetrahydro-2H-pyran-4-yl)benzamide inhibits the reaction [Acetaminophen results in increased positive regulation of cell death], in Liver, Hepatocytes (PMID 31132129)
- 4-(4-(3-(pyridin-2-yl)-1H-pyrazol-4-yl)pyridin-2-yl)-N-(tetrahydro-2H-pyran-4-yl)benzamide inhibits the reaction [Acetaminophen results in increased positive regulation of necrotic cell death], in Liver, Hepatocytes (PMID 31132129)
